Pathway figure: Signal transduction in the early Drosophila follicle stem cell lineage
Paper: Signal transduction in the early Drosophila follicle stem cell lineage. Katja Rust, et al. Curr Opin Insect Sci. ;37:39-48. PMC7155752, F3
Possible Homo sapiens genes, matched automatically to the figure's text: RAB23, SMO, SUFU

Caption: A) Hh signaling in the early follicle cell lineage. Hh is provided for FSCs from terminal filament cells, cap cells, and IGS cells. Brother of ihog (Boi) regulates hh release by sequestration. Under rich diet, cholesterol binds and activates the negative regulator of boi, Hormone receptor 96 (Hr96), allowing hh release. The micro-RNA family mir-310 represses Hh release by targeting Hr96, and Rab23, which functions in Hh transport. In canonical Hh signaling extracellular hh binds to its receptor Patched (Ptc) and prevents Ptc-mediated repression of Smoothened (Smo). This allows Costal (Cos), which interacts with Fused (Fu) and Supressor of fused (Su(fu)), to induce proteolytic cleavage of the transcription factor Cubitus interruptus (Ci), producing the repressive form (CiR). CiR acts as a repressor of Hh target gene expression. In the presence of Hh, Smo represses Cos allowing the active form of Ci (CiA) to activate Hh target gene expression.B) Core components of the Hippo signaling pathway. When Hippo signaling is active the Hippo (Hpo) kinase phosphorylates itself and the components of the kinase cassette: Salvador (Sav), which acts as a scaffold between Hippo and Warts (Wts), as well as the Warts cofactor Mob as tumor suppressor (Mats). The activated Warts kinase phosphorylates Yorkie (Yki) and prevents its nuclear translocation. When the kinase cassette is inactive, Yki enters the nucleus and interacts acts as a transcriptional cofactor to induce target gene expression. In the FSC, Yki is regulated by the Hh signaling pathway both transcriptionally as well as post-transcriptionally and induces the expression of the cell cycle gene Cyclin E [,].
